Category: SH3-binding
Organism: Homo sapiens
Source: UniProt keyword, keyword

Members (63):
1. ADAM10, ADAM12, ADAM15, ADAM17, ADAM19, ARHGAP1, ARHGAP17, ARHGAP6, BCAR1, CBLC, CCDC6, CD2AP, CIT, CNTNAP1, DNAJC6, DOCK1, DOCK3, DOCK4, DTX1, EFS, ELMO1, ELMO2, ELMO3, ENAH, ENKUR, EPS15, EVL, FUT8, INPP5D, INPP5J, INPPL1, ITGB1BP2, KHDRBS1, KHDRBS2, KHDRBS3, LRP2, MVB12A, NCKIPSD, PAK3, PLSCR1, PLSCR3, PLSCR4, PTTG1, PTTG2, PTTG3P, QKI, RAPGEF1, SH2D2A, SH3BGR, SH3BGRL
2. SH3BGRL2, SH3BP1, SH3BP2, SH3BP5, SH3KBP1, SHANK2, SHANK3, SIRPA, SYNGAP1, TOM1L1, TP53BP2, USP8, VASP